Reaction: NADH (MNXM10) + abieta-7,13-dien-18-al (MNXM490943) = dehydroabietadienol (MNXM738350) + NAD(+) (MNXM8)
Not balanced or not checked.
Compounds:
- NADH (MNXM10; chebi:57945), C21H27N7O14P2, charge -2, SMILES NC(=O)C1=CN([C@@H]2O[C@H](COP(=O)([O-])OP(=O)([O-])OC[C@H]3O[C@@H](N4C=NC5=C4N=CN=C5N)[C@H](O)[C@@H]3O)[C@@H](O)[C@H]2O)C=CC1
- abieta-7,13-dien-18-al (MNXM490943; chebi:29509), C20H30O, charge 0, SMILES CC(C)C1=CC2=CC[C@@H]3[C@](C)(CCC[C@@]3(C)C=O)[C@H]2CC1
- dehydroabietadienol (MNXM738350; metacycM:CPD-8722), C20H30O, charge 0, SMILES CC(C)C1=CC=C2C(=C1)CCC1[C@](C)(CO)CCC[C@]21C
- NAD(+) (MNXM8; chebi:57540), C21H26N7O14P2, charge -1, SMILES NC(=O)C1=CC=C[N+]([C@@H]2O[C@H](COP(=O)([O-])OP(=O)([O-])OC[C@H]3O[C@@H](N4C=NC5=C4N=CN=C5N)[C@H](O)[C@@H]3O)[C@@H](O)[C@H]2O)=C1

The same reaction in each source database:
- ModelSEED: NAD + H+ + dehydroabietadienol = NADH + Abietal

Names: alcohol dehydrogenase [NAD(P)+]; ALCOHOL-DEHYDROGENASE-NADP+-RXN.c.metaexp.CPD-8693_CPD-8722_NAD_NADH; alcohol dehydrogenase [NAD(P)]; alcohol:NAD(P)+ oxidoreductase; aldehyde reductase (NADPH/NADH); retinal reductase; alcohol dehydrogenase [NAD(P)(+)]
EC numbers: 1.1.1.71 (alcohol dehydrogenase [NAD(P)(+)])
Source identifiers: ModelSEED rxn36243
MetaNetX MNXR181569
